Summary of the Proceedings from the 10th Annual Meeting of Molecularly Targeted Therapy in NSCLC
Summary of the Proceedings from the 10th Annual Meeting of Molecularly Targeted Therapy in NSCLC. Sumanta K. Pal, et al. J Thorac Oncol. ;5(12 Suppl 6):S433-S433. PMC3203685, Figure 1

Signaling through a transmembrane receptor activates the PI3K signaling network to phosphorylate Akt and promote cell proliferation and invasion through mTOR. Multiple feedback loops exist within this signaling cascade, and a number of inhibitors are in development to target this pathway in cancer.

Text mining of the figure suggests these Homo sapiens genes: PDK1, TSC2, RHEB, RICTOR, EIF4E
